A compound

## Properties
- Formula: C12H19NO3
- Exact mass: 225.1365
- Mol weight: 225.28

## Pathways
- Isoquinoline alkaloid biosynthesis (map00950)
- Metabolic pathways (map01100)
- Biosynthesis of secondary metabolites (map01110)

## Classification
- Phytochemical compounds > Alkaloids > Alkaloids derived from tyrosine > Tyramine derivatives

The compound described above: N-Methylmescaline
KEGG compound C08310

## Cross-references
- CAS: 4838-96-4
- PubChem: 10508
- KNApSAcK: C00001421
- NIKKAJI: J886.522A
